# Eukaryotic translation initiation factor 2B complex
Organism: Saccharomyces cerevisiae S288C
Complex Portal accession: CPX-429
Also called: IF-2B complex; eIF-2B complex; eIF2B complex; IF2B complex
Assembly: Heterodecamer

Plays a critical regulatory role in eukaryotic translation initiation. Acts as a guanine nucleotide exchange factor (GEF) catalyzing the exchange of GDP on eIF2-GDP for GTP, thus reactivating eIF2 (CPX-427) and allowing subsequent rounds of translation initiation. This activity is inhibited by the when phosphorylated eIF2 (alpha subunit) binds to eIF2B. Phosphorylation of eIF2 occurs in response to nutrient starvation and thus prevents further protein synthesis. eIF2B also acts as a GDP dissociation inhibitor (GDI) displacement factor that can recruit eIF2 from the eIF2.GDP/eIF5 GDI complex prior to GEF action.

Properties: MW = approx. 600 kD

Gene Ontology: eukaryotic translation initiation factor 2B complex (GO:0005851); regulation of translational initiation (GO:0006446); translation initiation factor activity (GO:0003743); guanyl-nucleotide exchange factor activity (GO:0005085)

Components:
GCD1 (Translation initiation factor eIF2B subunit gamma, UniProt P09032), 2 copies
GCD2 (Translation initiation factor eIF2B subunit delta, UniProt P12754), 2 copies
GCN3 (Translation initiation factor eIF2B subunit alpha, UniProt P14741), 2 copies
GCD6 (Translation initiation factor eIF2B subunit epsilon, UniProt P32501), 2 copies
GCD7 (Translation initiation factor eIF2B subunit beta, UniProt P32502), 2 copies

Evidence: physical interaction evidence used in manual assertion (ECO:0000353); intact:EBI-11711204
References: PMID 24852487, PMID 8506384, PMID 24352424